Distinct ephrin-mediated reverse signaling in dendrites
Ephrin reverse signaling in axon guidance and synaptogenesis. Nan-Jie Xu, et al. Semin Cell Dev Biol. ;23(1):58-64. PMC3288821, F3

Distinct ephrin-mediated reverse signaling in dendrites. Ephrin-A molecules are able to interact with TrkB receptors in neurons and promote synapse formation. Ephrin-B molecules transduce reverse signals to mediate both dendrite pruning and spinogenesis. Exuberant dendritic processes are pruned by ephrin-B reverse signal transduction through interacting with Grb4 via SH2 binding motif and syntenin via PDZ binding motif, respectively. Spine maturation and synapse formation, on the other hand, require the participation of Grb4/GIT1 pathway, Pick1/syntenin/GRIP PDZ binding interactions, and ERK1/2 cascade.

Candidate Homo sapiens genes, from OCR of the figure and alias matching: GIT1, MAPK1, PICK1, MAPK3, NTRK2
